Curated chemical-gene interactions, Comparative Toxicogenomics Database
Organism: Mus musculus

Effects on cell and tissue processes:
- the compound results in decreased calcium channel activity, in Neurons, Cell Line, Tumor (PMID 30114691)
- the compound inhibits the reaction [9-phenanthrol results in increased mast cell degranulation], in Bone Marrow, Mast Cells, Cells, Cultured (PMID 28823644)

Compound: TRAM 34 (MeSH C411671)
